Organism: Homo sapiens
Source: PhosphoSitePlus regulatory sites

Modified sites with a known effect (11):
- K6 acetylation: __MPKRGkKGAVAED | function: molecular association, regulation; enzymatic activity, inhibited; enzymatic activity, induced | process: DNA repair, induced; cell growth, induced; DNA repair, inhibited; transcription, inhibited | protein binding: XRCC1 (induced); XRCC1 (disrupted); LIG3 (induced) | other binding: DNA (induced) | PMID 14633989; 19934257; 27655688; 27994014
- K7 acetylation: _MPKRGKkGAVAEDG | function: molecular association, regulation; enzymatic activity, inhibited; enzymatic activity, induced | process: DNA repair, induced; cell growth, induced; DNA repair, inhibited; transcription, inhibited | protein binding: XRCC1 (induced); XRCC1 (disrupted) | other binding: DNA (induced) | PMID 14633989; 19934257; 27655688; 27994014
- K24 ubiquitylation: LRTEPEAkKSKTAAK | function: protein degradation; enzymatic activity, altered | PMID 19219073
- K25 ubiquitylation: RTEPEAKkSKTAAKK | function: protein degradation; enzymatic activity, altered | PMID 19219073
- K27 ubiquitylation: EPEAKKSkTAAKKND | function: protein degradation; enzymatic activity, altered | PMID 19219073
- K27 acetylation: EPEAKKSkTAAKKND | function: acetylation; molecular association, regulation; intracellular localization; protein conformation; enzymatic activity, induced | process: DNA repair, induced; cell growth, induced; cell growth, inhibited | protein binding: NPM1 (disrupted); XRCC1 (induced) | other binding: RNA (disrupted) | PMID 20699270; 22918947; 27994014
- K31 acetylation: KKSKTAAkKNDKEAA | function: acetylation; molecular association, regulation; intracellular localization; protein conformation; enzymatic activity, induced | process: DNA repair, induced; cell growth, induced; cell growth, inhibited | protein binding: NPM1 (disrupted); XRCC1 (induced) | other binding: RNA (disrupted) | PMID 20699270; 22918947; 27994014
- K32 acetylation: KSKTAAKkNDKEAAG | function: acetylation; molecular association, regulation; intracellular localization; protein conformation; enzymatic activity, induced | process: DNA repair, induced; cell growth, induced; cell growth, inhibited | protein binding: NPM1 (disrupted); XRCC1 (induced) | other binding: RNA (disrupted) | PMID 20699270; 22918947; 27994014
- K35 acetylation: TAAKKNDkEAAGEGP | function: molecular association, regulation; acetylation; intracellular localization; protein conformation; enzymatic activity, induced | process: DNA repair, induced; cell growth, inhibited | protein binding: NPM1 (disrupted) | other binding: RNA (disrupted) | note: disrupts rRNA binding, induces acetylation at K6 and K7 | PMID 22918947
- T233 phosphorylation: NKKNAGFtPQERQGF | domain Exo_endo_phos | function: activity, induced; protein degradation; ubiquitination | process: transcription, inhibited | note: induces gene suppression activity | PMID 21727086
- R301 methylation: ALCDSKIrSKALGSD | domain Exo_endo_phos | function: molecular association, regulation | protein binding: TOM20 (induced) | note: mitochondrial translocation | PMID 32679368

Protein: APEX1 (apurinic/apyrimidinic endodeoxyribonuclease 1)
Protein type: DNA repair, damage; DNA-binding; Deoxyribonuclease; EC 4.2.99.18; Endoplasmic reticulum; Hydrolase; Lyase; Nuclear receptor co-regulator; Nucleolus; Transcription, coactivator/corepressor
UniProt: P27695
